MYCBP2: innate immunity interactions
Curated in InnateDB. Organism: Homo sapiens.

MYCBP2 interacts with UBE2D1 (physical association). anti tag coimmunoprecipitation, kidney cell line, PMID 18308511
TSC2 interacts with MYCBP2 (physical association). coimmunoprecipitation, epithelial cell, cervical cancer cell line, PMID 19000755; two hybrid, PMID 14559897; pull down, kidney cell line, PMID 14559897
UBE2D3 interacts with MYCBP2 (physical association). anti tag coimmunoprecipitation, kidney cell line, PMID 18308511
UBE2L3 interacts with MYCBP2 (physical association). anti tag coimmunoprecipitation, kidney cell line, PMID 18308511